PDCL2 (phosducin-like 2)
Signalling relations curated in SPIKE. Organism: Homo sapiens.

Interacts with: BMF [PMID 11483992]